Increase, Chromosomal aberrations leads to Increase, lung cancer
Key event relationship 1985, AOP-Wiki
Upstream event: Increase, Chromosomal aberrations
Downstream event: Increase, lung cancer

Taxa (evidence): human (high), rat (high), mouse (high)
Life stages: All life stages (high)
Sex: Unspecific (high)

Part of:
- Deposition of energy leading to lung cancer (AOP 272)

Description:
Chromosomal aberrations (CAs) are described as irregularities in chromosome structure due to segments of the chromosome that have been lost, gained, or rearranged. This can lead to two categories of chromosomal exchanges: balanced, which do not impact the overall frame of chromosome structure, and unbalanced, which refers to CAs that do alter the frame of chromosome structure (Genetic Alliance 2010) . Specific categories of CAs include chromosome-type aberrations (CSAs) such as chromosome-type breaks, ring chromosomes, marker chromosomes, and dicentric aberrations; chromatid-type aberrations (CTAs) such as chromatid breaks and chromatid exchanges (Hagmar et al. 2004; Bonassi et al. 2008); micronuclei (MN); nucleoplasmic bridges (NPBs); and copy number variants (CNVs). When CAs affect genes related to tumourigenesis or their regulatory regions (Shlien and Malkin 2009; Liu et al. 2013), this may lead to an abnormal accumulation of malignant cells and ultimately may result in cancer. Lung cancer in particular may occur if these tumourigenesis-related CAs (which are more often unbalanced than balanced in lung cancer (Mitelman et al. 1997) occur in cells of the lung.

Biological plausibility:
Biological Plausibility
The biological rationale linking CAs with lung cancer is strongly supported. There are many epidemiological studies that provide evidence of a link between increasing CAs and cancer incidence. Several published reports spanning over 22,000 study subjects across multiple European countries have examined the association between the presence of CAs in cultured blood lymphocytes and the incidence of cancer. In every cohort examined, the presence of CAs was predictive of cancer risk (Bonassi et al. 2000; Hagmar et al. 2004; Norppa et al. 2006; Boffetta et al. 2007; Bonassi et al. 2008). Although CSAs and CTAs both had predictive value, CSAs were considered to be slightly more indicative of cancer risk (Norppa et al. 2006). Similarly, studies examining chromosomes in lymphocytes from lung cancer patients found significant increases in CTAs, CSAs, and overall CAs relative to lymphocytes from healthy controls. Furthermore, the CAs were shown to be significant predictors of lung cancer risk (Vodenkova et al. 2015). Analysis of MN and NPB levels within binucleated cells also found that these CAs were significantly increased in lung cancer patients relative to healthy controls (Lloyd et al. 2013; El-zein et al. 2014; El-zein et al. 2017), with very similar results for geographically-separated test and validation cohorts (El-zein et al. 2014).
Exposure to radiation has also been epidemiologically linked to the relationship between CAs and cancer. Studies of radon-exposed uranium miners have revealed evidence of an association between exposure to radon gas and an increased incidence of lung cancer (Roscoe et al. 1989; Tirmarchel et al. 1993; Smerhovsky et al. 2001; Smerhovsky et al. 2002; Vacquier et al. 2008; Walsh et al. 2010). Analysis of CAs in the blood lymphocytes of miners from the Czech Republic found that miners with higher levels of CAs had a significantly elevated risk of cancer (Smerhovsky et al. 2001; Smerhovsky et al. 2002). The results from these studies were likely not due to smoking status of the miners, as a study examining a cohort of 516 white, never-smoker American uranium miners found that the mortality rates from lung cancer were higher in the miners than in the general non-smoking population (Roscoe et al. 1989).
Beyond epidemiology, there are also many genetic and molecular studies that provide strong evidence of a relationship between CAs and cancer. A subset of these studies have investigated copy number variants (CNVs). Examination of CNVs and known cancer genes in a large population revealed that CNVs often overlap with cancer genes and thus have the potential to amplify carcinogenesis (Shlien and Malkin 2009; Ohshima et al. 2017)Moreover, using only CNV genetic information from a database, Zhang et al (2016) were able to categorize 3,480 samples into their respective cancer type based solely on the CNVs of the samples. This was accomplished by developing a panel of 19 discriminating genes that could predict cancer type with a high level of accuracy using only the CNV number. Interestingly, many of these discriminating genes have known associations with cancer or processes known to be important in cancer development (Zhang et al. 2016). Furthermore, cancer-prone individuals tend to have more CNV instability, which has been attributed to inherently less efficient DNA repair mechanisms (Shlien and Malkin 2009). In their 2013 review, Liu et al provided lists of cancer-related genes typically amplified by CNVs (ERBB2, EGFR, MYC, PIK3CA, IGF1R, FGFR1/2, KRAS, CDK4, CCDN1, MDM2, MET, and CDK6) and deleted by CNVs (RB1, PTEN, CDKN2A/B, ARID1A, MAPSK4, NF1, SMAD4, BRCA1/2, MSH2/6, DCC, and CDH1). There is also evidence associating CNVs to lung cancer specifically. Analysis of primary NSCLC samples revealed 27 chromosomal regions where CNVs were present in at least one third of the samples (Wrage et al. 2009). Furthermore, medically-relevant CNVs were found in 60% of lung cancer patients, encompassing genes such as TP53, BAP1, STK11, BRCA2, CDKN2A, and RB1 (Mukherjee et al. 2016).
Likewise, lung cancer-specific studies have been performed to identify chromosomes most often affected by CNV gains and losses. Analysis of DNA from primary human lung tumours and early-passage primary cell lines established from human tumours revealed that gains were most frequently found at chromosomes 3q, 5p, 7p, and 8q, while losses were most frequent at chromosome 3p (Balsara et al. 1997). Separation of CNV analyses into squamous cell carcinoma and lung adenocarcinoma groups demonstrated differences between the two lung cancers (Petersen et al. 1997; Bjorkqvist et al. 1998; Feder et al. 1998; Massion et al. 2002). In general, CNV changes were present in 84% of squamous cell carcinoma samples, but only in 68% of adenocarcinomas (Bjorkqvist et al. 1998). In squamous cell carcinoma, the most frequent gain was found at chromosome 3q (Bjorkqvist et al. 1998), specifically at 3q26 (Massion et al. 2002); other common CNV gains were found at chromosomes 8q, 5p and 7p (Bjorkqvist et al. 1998). Losses in 3p were also more common in squamous cell carcinoma than adenocarcinoma (Feder et al. 1998). In adenocarcinoma, the most common documented CNV was a gain at chromosome 7p (Feder et al. 1998). Gains in squamous cell carcinoma were often found in genes GLUT2, THRB, PIK3CA and BCL6, and losses in FHIT, EG9F2 and CACNAID. Interestingly, CNV gains affecting PIK3CA were correlated with increased activity of PKB in squamous cell carcinoma (Massion et al. 2002). A review by Knuutila et al (1999) summarizes DNA copy number losses found in 73 human tumour types, with results separated by chromosome number.
Loss of heterozygosity is also a common occurrence in cancer. Preneoplastic lesions from seven NSCLC tumours were histologically categorized and genetically analyzed. Consistent with above studies that revealed CNV losses at chromosome 3p, loss of heterozygosity was also common at the 3p locus. Percentages of 3p loss of heterozygosity increased from hyperplastic lesions (76%) to dysplastic lesions (86%) to carcinoma in situ (100%). Overall, cumulative loss of heterozygosity was nearly doubled in carcinoma in situ and invasive carcinoma lesions relative to preneoplastic hyperplasia and dysplasia lesions (Hung et al. 1995).
Other studies have revealed a link between gene rearrangements and cancer. Truncated tumour suppressor genes TP53, BRCA1 and BRAC2 have been reported in prostate cancer (Mao et al. 2011). In lung cancer, the gene ALK has been observed to undergo rearrangements, often in the form of gene fusions with EML4 (Sanders and Albitar 2010; Sasaki et al. 2010). These ALK rearrangements often result in increased activity of ALK, higher activation of PI3K-AKT pathways, and ultimately an increased risk of tumourigenesis (Sanders and Albitar 2010). Another common example of a gene fusion is the Philadelphia chromosome, which is formed by a translocation between chromosome 9 and 22 and results in the fusion of BCR and ABL genes. The resulting BCR/ABL gene fusion product was found to be the cause of chronic myelogenous leukemia (reviewed by (Trask 2002). This fusion may be induced by stressors such as ionizing radiation; exposure of human leukemic promyelocytic cells (HL-60) to 5 Gy of gamma-ray radiation resulted in homologous BCR and ABL genes in closer proximity to each other and to the centre of the nucleus (Bartova et al. 2000).
Several rearrangements have also been significantly associated with lung cancer. A balanced translocation at chromosome 19 that results in overexpression of Notch3 in lung epithelial cells has been identified in a number of NSCLC lung cancer cell lines and tumours. This is significant, as Notch3 is not normally expressed in the cells of the lungs (Dang et al. 2000). In fact, transgenic mice engineered to overexpress Notch3 in the lung epithelium died at birth. Analysis of these embryos at embryonic day 18.5 revealed tissue abnormalities in locations where Notch3 mRNA was found, which suggests that overexpression of Notch3 in the lungs may play a role in lung tumourigenesis (Dang et al. 2003). Significant associations have been found between rearrangements in chromosome Xp and higher NSCLC tumour stage, as well as rearrangements in 17p and lower NSCLC tumour stage; 3p and 6q rearrangements were linked with better NSCLC survival (Feder et al. 1998).
CAs that affect pathways controlling cellular growth and apoptosis may promote the development of cancer. In some cases, CAs may alter the activity of proto-oncogenes or tumour suppressor genes (Mitelman et al. 1997; Albertson et al. 2003). Proto-oncogene regulation may be modified such that its gene product is overexpressed; alternatively, the product of the proto-oncogene itself may be affected, producing an abnormally-functioning protein. CAs that affect tumour suppressor genes may inactivate its expression; deletion of the chromosome housing the tumour suppressor gene(s) or unbalanced structural rearrangements may also prevent the expression of tumour suppressor genes (Mitelman et al. 1997). If these alterations enhance cell growth and/or inhibit apoptosis, the cell may become excessively proliferative and unresponsive to external environmental signals (Albertson et al. 2003). There are several pathways that could conceivably be pushed towards malignant transformation by the formation of CAs, including signalling pathways AKT-PI3K-mTOR and RAS-REF-MEK. If a CA occurs within gene(s) related to either of these pathways such that the activity is augmented, this may contribute to the development of a tumour (Sanders and Albitar 2010).
Other factors that may also contribute to increasing the CAs in a tumour include aberrant centromeres and telomerase deficiencies. In some cases, centromeres may become abnormally large due to aberrant amplification. These large centromeres may no longer separate the chromosomes appropriately during cell division, increasing the CA burden in the resulting daughter cells. In telomerase-deficient tumour cells that are proliferating but not being monitored closely, the telomeres may become abnormally short. This becomes an issue for cells that continue dividing because the chromosomes may become damaged during cell division, resulting in chromosomal fusions and breakages. Ultimately, this would also increase the CAs in the daughter cells (Albertson et al. 2003).
Ionizing radiation may also play a role in carcinogenesis. A series of studies focussed on irradiating human papillomavirus (HPV18)-immortalized human bronchial epithelial cells and transplanting the cells into nude mice. The transplantation of these irradiated cells resulted in tumour induction, an effect that was not found when unirradiated cells were transplanted into the mice (Hei et al. 1994). From these tumours, 6 different tumour cell lines were established and analyzed for cytogenetics. All of the lines were found to have CAs, and all harboured losses in genetic information (Weaver et al. 1997). Establishment of further tumour cell lines and their subsequent genetic analysis confirmed that there were CAs, especially in the form of deletions, that were common among the different tumour cell lines (Weaver et al. 2000).
Whether the CA is spontaneous or inherited may also be an important factor in the development of cancer. Non-clonal CAs, which are acquired spontaneously, promote genetic instability and are thought to confer a growth advantage. Ionizing radiation and carcinogens are two stressors that are thought to push the cell towards production of non-clonal CAs, which dominate during the pre-crisis stage of tumour development. After the tumour cells have passed the crisis stage and become immortal, clonal CAs (which are stable, inherited and recurrent in the cell population) dominate the CA landscape of the tumour. Clonal CAs are thought to confer a survival advantage to the cells. Overall, it is suggested that the shifting of equilibrium between non-clonal and clonal CAs is key in the initiation and progression of cancers (Heng, Stevens, et al. 2006; Heng, Bremer, et al. 2006). Interestingly, non-clonal CAs are affected by genotype. In both mouse embryonic stem cells and cultured lymphocytes that were lacking ATM, the spontaneous frequency of non-clonal CAs were significantly increased relative to wild-type cells; the same pattern was also observed in p53-/- cells from a human lung cancer cell line and an ovarian carcinoma cell line (Heng, Stevens, et al. 2006).

Empirical evidence:
There is moderate empirical evidence supporting the relationship between the incidence of CAs and the development of lung cancer in the presence of ionizing radiation. The evidence presented below is summarized in table 11, here (click link). Radon gas exposure in particular is linked to this process, and there are several published reviews that provide evidence for associations between radon exposure and the appearance of CAs, and radon exposure and the incidence of lung cancer (Jostes 1996; Al-Zoughool and Krewski 2009; Robertson et al. 2013). Genetic abnormalities found in lung cancer that result in genomic instability are also discussed by Massion (2003). Overall, however, there is little empirical evidence available supporting a dose and incidence concordance, some empirical evidence supporting a temporal concordance, and little empirical evidence supporting essentiality for this KER.
Dose and Incidence Concordance
There is a lack of empirical evidence to show dose and incidence concordance between CAs and lung cancer, particularly in the field of ionizing radiation. As described above, numerous studies are available that provide strong evidence linking CAs to cancer incidence, radiation exposure to CA frequency, and radiation exposure to cancer incidence. However, there is a lack of studies that assess whether increasing doses of a stressor, such as ionizing radiation, translate into dose-dependent changes in CA frequencies and dose-dependent changes in cancer incidences. Attempts were thus made to locate studies using similar radiological and biological conditions that assessed CA frequency and/or cancer incidence in response to a stressor.
Evidence from several epidemiological studies suggests a dose/incidence concordance between the appearance of CAs and lung cancer incidence upon radiation exposure. In humans, this association has been studied in different cohorts of uranium miners that were occupationally exposed to radon in the 1900s. (It is important to note that radon exposure was reported as working level months (WLM). One WLM is calculated based on 170 hours of exposure to one working level (WL), where 1 WL refers to the equivalent of 1.3 x105 MeV of alpha particle energy in 1 L of air. Damage from 1 WLM is thought to be equivalent to 0.8 - 10.0 mGy (Jostes 1996); this corresponds to 100 - 1250 WLM/Gy.) One of these uranium miner studies examined the relationship between radon exposure, CAs and lung cancer. In a cohort consisting of 225 radon-exposed miners from the Czech Republic, 1,323 cytogenetic assays were performed and 20 cases of respiratory and intrathoracic organ cancers were recorded. Over the course of their employment, mine workers were estimated to be exposed to 1.7 - 662.3 WLM, with approximately one-third of miners exposed to doses above 80 WLM. There were significant associations found between the radiation dose and both the percentage of aberrant cells and frequency of chromatid breaks. Furthermore, an increased risk of lung cancer was revealed in subjects with high frequencies of CAs. Radon exposure was also found to be a significant predictor of lung cancer incidence (Smerhovsky et al. 2002). In addition, other studies examining uranium miners from different countries found a significant association between the cumulative radon exposure and the risk of lung cancer (Tirmarchel et al. 1993; Vacquier et al. 2008; Walsh et al. 2010).
Evidence from in vivo and in vitro studies has also revealed similar associations. In a study examining mouse bronchial epithelial cells for CAs, 1 Gy of X-ray radiation was found to induce a significant increase in the percentage of binucleated cells with MN relative to unirradiated controls (Werner et al. 2017). Similarly, rats irradiated with 1 Gy of thoracic X-rays between 1 and 15 weeks of age were found to develop significantly more lung tumours than unirradiated controls (Yamada et al. 2017). Several studies using lung and non-lung cell lines have also shown that a dose-dependent increase in CAs occurs with increasing radiation doses of X-rays between 0 and 5 Gy (Yamada et al. 2002) and alpha particles between 0 and 2.23 Gy (Nagasawa et al. 1990; Deshpande et al. 1996; Yamada et al. 2002; Stevens et al. 2014). Coinciding with these results, oncogenic transformations were found in non-lung cell lines irradiated with similar radiation doses; specifically, dose-dependent increases in oncogenic transformations were evident between 0 and 2.5 Gy of both X-rays (Robertson et al. 1983) and alpha particles (Robertson et al. 1983; Miller et al. 1996). Relative to X-ray exposed cells, those exposed to alpha particles had more MN accumulated per Gy (Yamada et al. 2002) and more oncogenic transformations (Robertson et al. 1983). Likewise, in vivo studies demonstrated a dose-dependent increase in MN in lung fibroblasts isolated from Wistar rats exposed to 0 - 11.3 Gy of gamma-ray radiation (Brooks et al. 1995), Wistar rats exposed to 0 - 323 WLM of radon, and Syrian hamsters exposed to 0 - 278 WLM of radon (Khan et al. 1995). When the incidence of lung carcinomas was examined in Sprague-Dawley rats exposed to radon and radon progeny at exposure levels similar to uranium miners, there was a dose-dependent increase in lung carcinomas between 25 and 3000 WLM (Monchaux et al. 1994).
In further support of this dose-dependency between CAs and lung cancer, analyses of lung tissue with varying levels of tumourigenesis exhibited corresponding accumulations of CAs. In a KrasLA2 mouse model of lung cancer, tumours collected when the mice were 6 months of age were categorized according to size. Genomic instability in the form of CNVs significantly increased with increasing tumour size; this was especially true in chromosome 6, which houses the KRAS gene (To et al. 2011). Similarly, analysis of human lung tissue categorized according to the level of damage (normal epithelium, hyperplasia, metaplasia, dysplasia, carcinoma in situ or invasive carcinoma) found that the loss of heterozygosity was increased with higher levels of tissue damage (Thibervile et al. 1995; Wistuba et al. 1999). These findings were especially pronounced in the chromosome 3p region (Wistuba et al. 1999), specifically at 3p21-22 (Thibervile et al. 1995). Interestingly, a review by Zabarovsky (2002) suggests that there may be multiple tumour suppressor genes at chromosome 3p, which are thought to play an important role in carcinogenesis (Zabarovsky et al. 2002). Loss of heterozygosity was also found commonly at 9p21-22 and 5q21 (Thibervile et al. 1995).
Temporal Concordance
There is some empirical evidence of temporal concordance between CA frequency and lung cancer incidence after exposure to ionizing radiation. With respect to the time of irradiation, CAs have been shown to occur prior to lung tumourigenesis. Results from a number of different studies found that an increased CA burden was evident within hours or days of irradiation (Nagasawa et al. 1990; Khan et al. 1995; Deshpande et al. 1996; Yamada et al. 2002; Stevens et al. 2014; Werner et al. 2017). The development of cancer, however, was a longer process. In vitro oncogenic transformations were documented weeks after irradiation (Robertson et al. 1983; Miller et al. 1996), while in vivo lung tumours were not detected until months or years after the radiation exposure (Tirmarchel et al. 1993; Yamada et al. 2017). In terms of examining increased CAs and cancer incidence directly, injection of a CA-carrying agent into mice was shown to induce cancer within 21 - 31 days of the injection (Pear et al. 1998; Kuramochi et al. 2001).
Essentiality
There are few studies available that demonstrate the essentiality of CAs for the induction of lung cancer. However, two agonist-type studies were found that supported the relationship between CAs and cancer, though they were not specific to the lung. In the first study, addition of a known pulmonary carcinogen to cultures of peripheral blood lymphocytes from both lung cancer patients and healthy controls resulted in significantly increased MN, NPBs and nuclear buds relative to the respective untreated cultures (Lloyd et al. 2013). The second study demonstrated a clear relationship between the BCR/ABL translocation and chronic myelogenous leukemia. In this study, BALB/c mice that were lethally irradiated received a bone marrow transplant containing retroviruses carrying the BCR/ABL translocation. Within 21 - 31 days of the transplant, all of the infected mice were found to have a disease equivalent to the human chronic myelogenous leukemia (Pear et al. 1998).
A further study manipulated TSCL1 dynamics in a xenograft mouse model. The human lung cancer cell line, A549, harbours a loss of heterozygosity at chromosome 11, which results in highly reduced levels of TSCL1. Upon injection of these cells into BALB/c mice, tumours were detectable at the injection sites by 3 weeks post-injection. In an effort to correct this defect, mini genes were engineered to carry a full-length TSCL1 gene and transfected into A549 cells which were then injected into mice. Although tumours still developed, they were fewer in number and slower growing (Kuramochi et al. 2001). Thus correction of one CA may have a measurable effect on cancer progression.

Uncertainties and inconsistencies:
Uncertainties and inconsistencies in this KER are as follows:
- CNVs are often difficult to detect in cancer cells, even with current advances in next generation sequencing. This is due to the sheer number of CNVs that could possibly be present within one tumour; the unknown ratio of cancer cells and healthy cells within a tumour sample; the unknown ploidy of tumours; and the possible presence of multiple clones in one tumour, including possible low-number subclones that may be difficult to detect (Liu et al. 2013).
- In some studies, smoking does not affect the CA-cancer relationship (Bonassi et al. 2000; Bonassi et al. 2008; El-zein et al. 2014; Vodenkova et al. 2015; El-zein et al. 2017), but it does have a significant effect in other studies (Paik et al. 2012; Lloyd et al. 2013; Minina et al. 2017).
- In a study examining MN in lung fibroblasts isolated from Wistar rats and Syrian hamsters exposed to radon, Syrian hamsters were found to have a significantly increased rate of MN per 1000 bincleated cells per Gy relative to rats. According to the literature however, Wistar rats have a higher documented sensitivity to radon-induced lung cancer than Syrian hamsters (Khan et al. 1995).

Known modulating factors:
Some studies have documented modulating factors that affect CAs in lung cancer, including age, ethnicity (Lloyd et al. 2013), smoking (Feder et al. 1998; Paik et al. 2012; Lloyd et al. 2013; Minina et al. 2017), sex (Feder et al. 1998), and genotype (Kim et al. 2012; Minina et al. 2017). In NSCLC patients, ALK and EML4 rearrangements have reportedly been influenced by confounding variables such as age (Shaw et al. 2009; Wong et al. 2009; Sasaki et al. 2010), sex (Shaw et al. 2009), and smoking history (Koivunen et al. 2008; Shaw et al. 2009; Wong et al. 2009; Sasaki et al. 2010).

Quantitative understanding:
In terms of quantitatively linking the frequency of CAs with the incidence of cancer in order to form predictions, there are few studies that directly link these two events. Estimates suggest that the accumulation of 10 - 20 genetic abnormalities is required for detectable lung cancer (Danesi et al. 2003). Along a similar line of reasoning, normal cells that have been converted to tumourigenesis are thought to harbour an average loss of heterozygosity of at least 25 - 30%; it is common, however, for there to be allele losses of greater than 75% in tumour cells (Vogelstein and Kinzler 2004). Although our current overall quantitative understanding of this KER hints that it may be possible to predict CAs and lung cancer risk for known radiation exposures, more research is required to further confirm and refine the direct quantitative understanding between a radiation-based stressor, CA rates, and cancer incidence.
Below are two tables that provide examples of the quantitative understanding that currently exists between CA frequency and lung cancer, often described in terms of a radiation stressor. The first highlights predictions of CA frequency rates, while the second provides examples that highlight cancer predictions.
Reference | Summary
Brooks, 1995 | Irradiating lung fibroblasts from wistar rats in the dose (D) range 0 - 11.3 Gy resulted in a postive increase in estimated CA rate (y) (of the form y = a + bD): 4 hours (a,b := 0.02 ± 0.03, (2.38 ± 0.44)x10-2 ), 67 hours (a,b:= 0.01 ± 0.06, (1.01 ± 0.10)x10-2 ).
Khan, 1995 | Lung fibroblasts from Wistar rats and Syrian hamsters were arradiated with Radon with equivalent doses (D) of 0-323 WLM (Wistar) and 0-278 WLM (Syrian). The estimated CA response (y) (of the form y = a + bD) were found to be: Wistar (a,b := 15.5 ± 14.4, 0.53 ± 0.06), Syrian (a,b := 38.3 ± 15.1, 0.80 ± 0.08).
Girard et al., 2000 | NSCLC and SCLC cell lines undergo allelic loss: NSCLC - 22 ± 8 loci, SCLC - 17 ± 4.
Yamada, 2002 | Rat alveolar epithelial cell line irradiated with X-rays or alpha particles in dose ranges 0 - 5 Gy (X-rays) and 0 - 2 Gy (alpha particles). Observation of 6.7 % increase in MN / Gy (X-rays) and 28.5 % in MN / Gy (alpha particles).
Stevens, 2014 | V79-4 cells irradiated to alpha particles in the dose (D) range 0-2.23 Gy resulted in positive CA rate (y) (of the form y = a + bD) were found to be: Acute/High dose rate (a,b := 0.633 ± 0.2, 0.0208 ± 0.0068), Syrian (a,b := 0.523 ± 0.18, 0.0103 ± 0.0051).
Reference | Summary
Timarche, 1993 | Study of French Uranium miners exposed to Radon in the dose (D) range of 0 - 300 WLM resulted in a calculated lung cancer risk (y) (of the form y = a + bD) based on a 0.6% per exposure to 1 WLM: (a,b) := 1.68, 0.0058.
Walsh, 2010 | Study of German of miners exposed to Radon in the dose (D) range of 0 - 1500 WLM resulted in a calculated lung cancer risk of 1.1% per WLM (radon exposure rate: 2.7 WL).
Miller, 1995 | C3H10T1/2 cells exposed to alpha particles with a dose of 0 - 1 Gy. Resulted in a calculated cancer risk of 22.7 ± 2.0 transformants per 104 surviving cells per Gy.

Response-response relationship:
There is evidence of a response-response relationship between radiation exposure and CAs in cells of the lung, and between radiation exposure and the risk of lung cancer in radon-exposed miners. In two different studies using lung fibroblasts isolated from irradiated rodents, there was a positive, linear, dose-dependent relationship found between the radiation dose and the number of MN (Brooks et al. 1995; Khan et al. 1995). A number of in vitro studies also confirmed the presence of a positive, linear dose-dependent relationship between the number of radiation-induced CAs and the radiation dose (Nagasawa et al. 1990; Yamada et al. 2002; Stevens et al. 2014). In studies examining mortality from lung cancer in radon-exposed uranium miners from France and Germany, there was a positive linear relationship between the radon exposure and risk of lung cancer mortality (Tirmarchel et al. 1993; Walsh et al. 2010). This relationship was found to be exponentially modified by the age at median exposure, the time since median exposure, and the radon exposure rate (Walsh et al. 2010). Furthermore, oncogenic transformations in C3H10T1/2 cells irradiated with alpha particles were found to increase in a positive, linear dose-dependent fashion (Miller et al. 1996).

Time scale:
There is evidence suggesting that time-related predictions can be made for CA incidence and the development of lung cancer after exposure to ionizing radiation. CAs have been demonstrated to occur within hours of irradiation and persist for days afterwards. In mouse bronchial epithelial cells, 1 Gy of X-ray radiation induced a significant increase in the percentage of binucleated cells with MN by 24 hours post-irradiation. These levels remained significantly elevated at 48 hours and 72 hours post-irradiation, though there was a time-dependent decrease in the percentage of cells with CAs. By 7 days post-irradiation, these levels were no longer significantly different from controls (Werner et al. 2017). In a similar study, lung fibroblasts were isolated and cultured from Wistar rats, Syrian hamsters and Chinese hamsters after exposure to 323, 278 and 496 WLM of radon, respectively, at 0.2, 15, and 30 days post-exposure. In all species, MN levels were highest at 0.2 days post-irradiation, and decreased over 30 days. The MN levels in the irradiated fibroblasts, however, remained significantly elevated at all time points relative to unirradiated control cells (Khan et al. 1995). Other in vitro studies have shown the presence of CAs within 13 - 82 hours post-irradiation (Nagasawa et al. 1990; Deshpande et al. 1996; Yamada et al. 2002; Stevens et al. 2014). It was noted in one study that the number or sister chromatid exchanges per cell were significantly higher than non-irradiated control cells at 72 hr post-irradiation, but these levels did not change appreciably at 74, 76, 78 or 82 hours post-irradiation (Deshpande et al. 1996).
In comparison to the time between radiation exposure and CA detection, there is a much longer gap between radiation exposure and the incidence of lung cancer. Oncogenic transformations in fibroblasts irradiated with alpha particles or X-rays were present 4 - 8 weeks after radiation exposure (Robertson et al. 1983; Miller et al. 1996). In vivo irradiation of 1 week-, 5 week- and 15 week-old rats by 1 Gy of thoracic X-rays was found to induce lung tumours months to years after the radiation treatment, with the highest risk for lung tumours found in rats that died between 600 and 900 days of age (Yamada et al. 2017). Similarly, French uranium miners exposed to radon and radon progeny for a minimum of two years were diagnosed at least 10 years after the first radon exposure (Tirmarchel et al. 1993).
Furthermore, direct injection of a CA into mice has also been shown to result in cancer several weeks after the CA administration. Injection of tumourigenic A549 cells that harbour a loss of heterozygosity at chromosome 11 resulted in tumour growth 3 weeks after injection (Kuramochi et al. 2001). Similarly, administration of the BCR/ABL translocation resulted in the mouse equivalent of chronic myelogenous leukemia by 21 - 31 days post-injection (Pear et al. 1998).

Feedback loops:
Not identified.

Taxonomic applicability:
The domain of applicability applies to mammals such as mice, rats, hamsters and humans.

References:
Al-Zoughool, M. & D. Krewski (2009), "Health effects of radon: A review of the literature.", Int. J. Radiat. Biol., 85(1):57–69. doi:10.1080/09553000802635054.
Albertson, D.G. et al. (2003), "Chromosome aberrations in solid tumors.", Nature Genetics. 34(4):369-76. doi:10.1038/ng1215.
Balsara, B.R., J.R. Testa & J.M. Siegfried (1997), "Comparative genomic hybridization analysis detects frequent, often high-level overrepresentation of DNA sequences at 3q, 5p, 7p, and 8q in human non-small cell lung carcinomas", Cancer Research, 57(11):2116-20.
Bartova, E. et al. (2000), "The influence of the cell cycle, differentiation and irradiation on the nuclear location of the abl, bcr and c-myc genes in human leukemic cells.", Leukemia Research, 24(3):233-41, doi: 10.1016/S0145-2126(99)00174-5.
Bjorkqvist, A. et al. (1998), "DNA Gains in 3q Occur Frequently in Squamous Cell Carcinoma of the Lung, But Not in Adenocarcinoma.", Genes Chromosomes and Cancer, 22(1):79-82, doi: 10.1002/(SICI)1098-2264(199805)22:13.3.CO;2-6.
Boffetta, P. et al. (2007), "Original Contribution Chromosomal Aberrations and Cancer Risk: Results of a Cohort Study from Central Europe.", American Journal of Epidemiology, 165(1):36–43, doi:10.1093/aje/kwj367.
Bonassi, S. et al. (2000), "Chromosomal Aberrations in Lymphocytes Predict Human Cancer Independently of Exposure to Carcinogens. European study group on Cytogenetic Biomarkers and Health", Cancer Research, 60(6):1619–1625.
Bonassi, S. et al. (2008), "Chromosomal aberration frequency in lymphocytes predicts the risk of cancer: results from a pooled cohort study of 22,358 subjects in 11 countries.", Carcinogenesis, 29(6):1178–1183. doi:10.1093/carcin/bgn075.
Brooks, A.L. et al. (1995), "The Role of Dose Rate in the Induction of Micronuclei in Deep-Lung Fibroblasts In Vivo after Exposure to Cobalt-60 Gamma Rays The Role of Dose Rate in the Induction of Micronuclei in Deep-L Fibroblasts In Vivo after Exposure to Cobalt-60 Gamma Ray.", Radiat. Res, 144(1):114-8, doi:10.2307/3579244.
Danesi, R. et al. (2003), "Pharmacogenetics of Anticancer Drug Sensitivity in Non-Small Cell Lung Cancer." 55(1):57-103. doi:10.1124/pr.55.1.4.57.
Dang, T.P. et al. (2003), "Constitutive activation of Notch3 inhibits terminal epithelial differentiation in lungs of transgenic mice.", Oncogene, 22(13):1988–1997, doi:10.1038/sj.onc.1206230.
Dang, T.P. et al. (2000), "Chromosome 19 Translocation, Overexpression of Notch3, and Human Lung Cancer.", JNCI Journal of the National Cancer Institute, 92(16):1355–1357, doi: 10.1093/jnci/92.16.1355.
Deshpande, A.A. et al. (1996), "Alpha-Particle-Induced Sister Chromatid Exchange in Normal Human Lung Fibroblasts: Evidence for an Extranuclear Target.", Radiation Research, 145(3):260-267, doi: 10.2307/3578980.
El-Zein, R.A. et al. (2017), "Identification of Small and Non-Small Cell Lung Cancer Markers in Peripheral Blood Using Cytokinesis-Blocked Micronucleus and Spectral Karyotyping Assays.", Cytogenet. Genome Res., 152(3):122–131, doi:10.1159/000479809.
El-Zein, R.A. et al. (2014), "The Cytokinesis-Blocked Micronucleus Assay as a Strong Predictor of Lung Cancer: Extension of a Lung Cancer Risk Prediction Model.", Cancer Epidemiol. Biomarkers Prev. 23(11):2462–2470, doi:10.1158/1055-9965.EPI-14-0462.
Feder, M. et al. (1998), "Clinical Relevance of Chromosome Abnormalities in Non-Small Cell Lung Cancer.", Cancer Genetics and Cytogenetics, 102(1):25-31, doi: 10.1016/S0165-4608(97)00274-4.
Genetic Alliance (2010), "Understanding Genetics: A District of Columbia Guide for Patients and Health Professionals", Pub. Med. - NCBI. Genet Alliance Monogr Guid. https://www.ncbi.nlm.nih.gov/pubmed/23586106.
Girard, L. et al. (2000), "Genome-wide Allelotyping of Lung Cancer Identifies New Regions of Allelic Loss, Differences between Small Cell Lung Cancer and Non-Small Cell Lung Cancer, and Loci Clustering", Cancer Res., 60(17):4894-4906.
Hagmar, L. et al. (2004), "Impact of Types of Lymphocyte Chromosomal Aberrations on Human Cancer Risk: Results from Nordic and Italian Cohorts.", Cancer Research, 64(6):2258-63, doi:10.1158/0008-5472.CAN-03-3360.
Hei, T.K et al. (1994), "Malignant transformatin of human bronchial epithelial cells by radon-simulated α-particles.", Carcinogenesis 15(3):431-437, doi: 10.1093/carcin/15.3.431.
Heng, H.H. et al. (2006), "Cancer Progression by Non-Clonal Chromosome Aberrations.", J. Cell. Biochem., 98(6):1424-1435, doi:10.1002/jcb.20964.
Heng, H.H. et al. (2006), "Stochastic Cancer Progression Driven by Non-Clonal Chromosome Aberrations.", J. Cell. Physiol., 208(2):461-472, doi:10.1002/jcp.
Hung, J. et al. (1995), "Allele-Specific Chromosome 3p Deletions Occur at an Early Stage in the Pathogenesis of Lung Carcinoma.", JAMA: The Journal of the American Medical Association, 273(7):558, doi: 10.1001/jama.1995.03520310056030.
Jostes, R.F. (1996), "Genetic, cytogenetic, and carcinogenic effects of radon: a review.", Mutat. Res. / Rev. in Genet. Toxicol. 340(2-3):125–139. doi: 10.1016/s0165-1110(96)90044-5.
Khan, M.A. et al. (1995), "Inhaled radon-induced genotoxicity in Wistar rat, Syrian hamster, and Chinese hamster deep-lung fibroblasts in vivo.", Mutat. Res., 334(2):131–137.
Kim, H.R. et al. (2012), "Distinct Clinical Features and Outcomes in Never-Smokers With Nonsmall Cell Lung Cancer Who Harbor EGFR or KRAS Mutations or ALK Rearrangement.", Cancer, 118(3):729–739, doi:10.1002/cncr.26311.
Knuutila, S. et al. (1999), "DNA Copy Number Losses in Human Neoplasms.", American Journal Of Pathology, 155(3):683-94, doi: 10.1016/S0002-9440(10)65166-8.
Koivunen, J.P. et al. (2008), "Cancer Therapy: Preclinical EML4-ALK Fusion Gene and Efficacy of an ALK Kinase Inhibitor in Lung Cancer.", 14(13):4275–4284, doi:10.1158/1078-0432.CCR-08-0168.
Kuramochi, M. et al. (2001), "TSLC1 is a tumor-suppressor gene in human non-small- cell lung cancer.", Nature Genetics, 27(4):427-30, doi: 10.1038/86934.
Liu, B. et al. (2013), "Computational methods for detecting copy number variations in cancer genome using next generation sequencing: principles and challenges.", Oncotarget, 4(11):1868-1881, doi:10.18632/oncotarget.153.
Lloyd, S.M. et al. (2013), "Cytokinesis-Blocked Micronucleus Cytome Assay and Spectral Karyotyping as Methods for Identifying Chromosome Damage in a Lung Cancer Case-Control Population.", Genes Chromosomes Cancer, 52(7):694-707, doi:10.1002/gcc.
Mao, X. et al. (2011), "Chromosome rearrangement associated inactivation of tumour suppressor genes in prostate cancer.", American Journal of Cancer Research. 1(5):604-17.
Massion, P.P. & D.P. Carbone (2003), "The molecular basis of lung cancer: molecular abnormalities and therapeutic implications.", Respiratory Research, 4(1):12, doi: 10.1186/1465-9921-4-12.
Massion, P.P. et al. (2002), "Genomic Copy Number Analysis of Non-small Cell Lung Cancer Using Array Comparative Genomic Hybridization: Implications of the Phosphatidylinositol 3-Kinase Pathway", Cancer Res. 62(13):3636-40.
Miller, R.C. et al. (1996), "The Biological Effectiveness of Radon-Progeny Alpha Particles V . Comparison of Oncogenic Transformation by Accelerator-Produced Monoenergetic Alpha Particles and by Polyenergetic Alpha Particles from Radon Progeny.", Radiat Res., 146(1):75-80. doi: 10.2307/3579398.
Minina, V.I. et al. (2017), "Polymorphisms of GSTM1, GSTT1, GSTP1 genes and chromosomal aberrations in lung cancer patients.", J. Cancer Res. Clin. Oncol, 143(11):2235–2243, doi:10.1007/s00432-017-2486-3.
Mitelman, F., F. Mertens & B. Johansson (1997), "A breakpoint map of recurrent chromosomal rearrangements in human neoplasia.", Nat. Genet., 15 Spec. No.:417-474.
Monchaux, G. et al. (1994), "Carcinogenic and Cocarcinogenic Effects of Radon and Radon Daughters in Rats.", Environmental Health Perspectives, 102(1):64-73, doi: 10.1289/ehp.9410264
Mukherjee, S. et al. (2016), "Chromosomal microarray provides enhanced targetable gene aberration detection when paired with next generation sequencing panel in profiling lung and colorectal tumors.", Cancer Genet., 209(4):119–129, doi:10.1016/j.cancergen.2015.12.011.
Nagasawa, H. et al. (1990), "Cytogenetic effects of extremely low doses of plutonium-238 alpha-particle irradiation in CHO K-1 cells.", Mutat. Research, 244(3):233-8, doi: 10.1016/0165-7992(90)90134-6.
Norppa, H. et al. (2006), "Chromosomal aberrations and SCEs as biomarkers of cancer risk.", Mutat. Res., 600(1-2):37–45, doi:10.1016/j.mrfmmm.2006.05.030.
Ohshima, K. et al. (2017), "Integrated analysis of gene expression and copy number identified potential cancer driver genes with amplification-dependent overexpression in 1,454 solid tumors.", Sci. Rep., 7(1):641, doi:10.1038/s41598-017-00219-3.
Paik, P.K. et al. (2012), "Driver Mutations Determine Survival in Smokers and never-smokers with stage IIIB/IV lung adenocarcinomas.", Cancer, 118(23):5840-5847, doi:10.1002/cncr.27637.
Pear, W.S. et al. (1998), "Efficient and Rapid Induction of a Chronic Myelogenous Leukemia-Like Myeloproliferative Disease in Mice Receiving P210 bcr/abl-Transduced Bone Marrow.", Blood, 92(10):3780-92.
Petersen, I. et al. (1997), "Advances in Brief Patterns of Chromosomal Imbalances in Adenocarcinoma and Squamous Cell Carcinoma of the Lung.", Cancer Res, 57(12):2331-2335.
Robertson, A. et al. (2013), "The Cellular and Molecular Carcinogenic Effects of Radon Exposure: A Review.", Int. J. Mol. Sci., doi: 10.3390/ijms140714024.
Robertson, J.B. et al. (1983), "Oncogenic Transformation of Mouse BALB/3T3 Cells by Plutonium-238 Alpha Particles.", Radiation Research, 96(2):261-74, doi: 10.2307/3576209.
Roscoe, R.J. et al. (1989), "Lung Cancer Mortality Among Nonsmoking Uranium Miners Exposed to Radon Daughters.", JAMA The Journal of the American Medical Association, 262(5):629-33, doi: 10.1001/jama.262.5.629.
Sanders, H.R. & M. Albitar (2010), "Somatic mutations of signaling genes in non-small-cell lung cancer.", Cancer Genet Cytogenet. 203(1):7–15. doi:10.1016/j.cancergencyto.2010.07.134.
Sasaki, T. et al. (2010), "The Biology and Treatment of EML4-ALK Non-Small Cell Lung Cancer.", Eur. J. Cancer, 46(10):1773–1780. doi:10.1016/j.ejca.2010.04.002.The.
Shaw, A.T. et al. (2009), "Clinical Features and Outcome of Patients With Non–Small-Cell Lung Cancer Who Harbor EML4-ALK.", J. Clin. Oncol., 27(26):4247–4253, doi:10.1200/JCO.2009.22.6993.
Shlien, A. & D. Malkin (2009), "Copy number variations and cancer.", Genome Medicine, 1(6):62, doi:10.1186/gm62.
Smerhovsky, Z. et al. (2001), "Risk of Cancer in an Occupationally Exposed Cohort with Increased Level of Chromosomal Aberrations. Environmental Health Perspectives.", Environ. Health Perspect., 109(1):41-5, doi: 10.1289/ehp.0110941.
Smerhovsky, Z. et al. (2002), "Increased risk of cancer in radon-exposed miners with elevated frequency of chromosomal aberrations.", Mutat. Res., 514(1-2):165-76, doi: 10.1016/S1383-5718(01)00328-X.
Stevens, D.L. et al. (2014), "The Influence of Dose Rate on the Induction of Chromosome Aberrations and Gene Mutation after Exposure of Plateau Phase V79-4 Cells with High-LET Alpha Particles.", Radiat. Res., 182(3):331–337, doi:10.1667/RR13746.1.
Thibervile, L. et al. (1995), "Advances in Brief Evidence of Cumulative Gene Losses with Progression of Premalignant Epithelial Lesions to Carcinoma of the Bronchus.", Cancer Research, 55(22):5133-5139.
Tirmarchel, M. et al. (1993), "Mortality of a cohort of French uranium miners exposed to relatively low radon concentrations.", British Journal of Cancer, 67(5):1090-7. doi: 10.1038/bjc.1993.200.
To, M.D. et al. (2011), "Progressive Genomic Instability in the FVB / Kras LA2 Mouse Model of Lung Cancer.", Molecular Cancer Research, 9(10):1339-45, doi:10.1158/1541-7786.MCR-11-0219.
Trask, B.J. (2002), "Human cytogenetics: 46 Chromosomes, 46 years and counting.", Nature Reviews Genetics, 3(10):769-78, doi:10.1038/nrg905.
Vacquier, B. et al. (2008), "Mortality risk in the French cohort of uranium miners: extended follow-up 1946–1999.", Occup. Environ. Med., 65(9):597–604, doi:10.1136/oem.2007.034959.
Vodenkova, S. et al. (2015), "Structural chromosomal aberrations as potential risk markers in incident cancer patients.", Mutagenesis, 30(4):557–563, doi:10.1093/mutage/gev018.
Vogelstein, B. & K.W. Kinzler (2004), "Cancer genes and the pathways they control.", Nat. Med, 10(8):789–799. doi:10.1038/nm1087.
Walsh, L. et al. (2010), "Radon And The Risk of Cancer Mortality - International Poisson Models For The German Uranium Miners Cohort.", Health Phys., 99(3):292-300, doi:10.1097/HP.0b013e3181cd669d.
Weaver, D.A. et al. (2000), "Localization of tumor suppressor gene candidates by cytogenetic and short tandem repeat analyses in tumorigenic human bronchial epithelial cells.", Carcinogenesis 21(2):205-211, doi:10.1093/carcin/21.2.205.
Weaver, D.A. et al. (1997), "Cytogenetic and molecular genetic analysis of tumorigenic human bronchial epithelial cells induced by radon alpha particles.", Carcinogenesis. 18(6):1251-1257
Werner, A.E., Y. Wang & P.W. Doetsch (2017), "A Single Exposure to Low- or High-LET Radiation Induces Persistent Genomic Damage in Mouse Epithelial Cells In Vitro and in Lung Tissue", Radiat. Res., 188(4):373–380, doi:10.1667/RR14685.1.
Wistuba, I.I. et al. (1999), "Sequential molecular abnormalities are involved in the multistage development of squamous cell lung carcinoma.", Oncogene, 18(3):643-50, doi: 10.1038/sj.onc.1202349.
Wong, D.W. et al. (2009), "The EML4-ALK Fusion Gene Is Involved in Various Histologic Types of Lung Cancers From Nonsmokers With Wild-type EGFR and KRAS.", Cancer, 115(8):1723-1733, doi:10.1002/cncr.24181.
Wrage, M. et al. (2009), "Human Cancer Biology Genomic Profiles Associated with Early Micrometastasis in Lung Cancer: Relevance of 4q Deletion.", Clin. Cancer Res., 15(5):1566–1575, doi:10.1158/1078-0432.CCR-08-2188.
Yamada, Y. et al. (2017), "Effect of Age at Exposure on the Incidence of Lung and Mammary Cancer after Thoracic X-Ray Irradiation in Wistar Rats.", Radiat. Res., 187(2):210–220, doi:10.1667/RR14478.1.
Yamada, Y. et al. (2002), "Induction Of Micronuclei In A Rat Alveolar Epithelia Cell Line By Alpha Particle Irradiation.", 99:219–222.
Zabarovsky, E.R., M.I. Lerman & J.D. Minna (2002), "Tumor suppressor genes on chromosome 3p involved in the pathogenesis of lung and other cancers.", Oncogene, 21(45):6915-6935, doi:10.1038/sj.onc.1205835.
Zhang, N. et al. (2016), "Biochimica et Biophysica Acta Classi fi cation of cancers based on copy number variation landscapes.", BBA - Gen. Subj., 1860(11):2750-2755, doi:10.1016/j.bbagen.2016.06.003.